Pathway figure: Changing the ubiquitin landscape during viral manipulation of the DNA damage response
Paper: Changing the ubiquitin landscape during viral manipulation of the DNA damage response. Matthew D. Weitzman, et al. FEBS Lett. ;585(18):2897-2906. PMC3312807, F1

Caption: The cellular response to DNA damage is initiated by proteins that sense the damage and signal to mediator proteins. Mediator proteins reinforce the signaling by a cascade of post-translational modifications including phosporylation, acetylation, ubiquitination, and SUMOylation, and there is extensive crosstalk between these modifications. Together, signaling from these DNA damage response proteins coordinate cell cycle arrest and DNA repair. All of these nodes are targeted by viruses, underscoring the importance of gaining control of this pathway. Studying where viruses interface with the DNA damage response will likely reveal new nodes or regulators of this important cellular pathway.Abbreviations: Herpes Simplex Virus type 1 (HSV-1), Human T-cell lymphotropic virus (HTLV-1), Simian Virus 40 (SV40), Human Immunodeficiency Virus 1 (HIV-1), Adenovirus (AAV), Minute Virus Mice (MVM), Human Papillomavirus (HPV), Human Cytomegalovirus (HCMV), Hepatitis C Virus (HCV)
